OPRL1
Organism: Homo sapiens
Protein name: Nociceptin receptor

Ligands in cell-cell communication lists:
- PNOC (Prepronociceptin): listed by Baccin 2019 (via LIANA), CellChatDB v2, CellPhoneDB v5, CellTalkDB, Cellinker (via LIANA), ConnectomeDB2025, EMBRACE (via LIANA), Guide to Pharmacology (via LIANA), HPMR (via LIANA), LIANA consensus, LRdb, NeuronChatDB, NicheNet v1, NicheNet v2, OmniPath ligrecextra, Pavlicev 2017, Qiao 2014, Ramilowski 2015, connectomeDB2020, iTALK; OPIOID signalling; non-protein signaling; Signaling by Opioid; ligand-receptor; Neuropeptide; secreted ligand; literature supported; stimulation; PMID 29934561, 34724150, 12967935, 7481766, 8849681, 10369464, 12070757, 22827708, 10692489, 11097863, 23597562, 16189514, 36638794, 9353393, 9413015
- PENK (Proenkephalin-A): listed by CellChatDB (via LIANA), CellChatDB v2, LIANA consensus, NicheNet v1, NicheNet v2, OmniPath ligrecextra; OPIOID signalling; secreted signaling; KEGG: hsa04080; predicted; stimulation; PMID 15082510
- PDYN (Proenkephalin-B): listed by CellChatDB (via LIANA), CellChatDB v2, LIANA consensus, NicheNet v1, OmniPath ligrecextra; OPIOID signalling; secreted signaling; KEGG: hsa04080; predicted
- POMC (Pro-opiomelanocortin): listed by CellChatDB (via LIANA), CellChatDB v2, LIANA consensus, NicheNet v1, OmniPath ligrecextra; OPIOID signalling; secreted signaling; KEGG: hsa04080; predicted
- (-)-Morphine: listed by MetaLinksDB; metabolite binding; score 968; metabolite activation
- 2-Arachidonyl Glycerol ether: listed by MetaLinksDB; metabolite binding; score 205
- AGT (Angiotensinogen): listed by NicheNet v1; predicted
- ANXA1 (Annexin A1): listed by NicheNet v1; predicted
- APLN (Apelin): listed by NicheNet v1; predicted
- APP (Amyloid-beta precursor protein): listed by NicheNet v1; predicted
- Acetaldehyde: listed by MetaLinksDB; metabolite binding; score 322
- Acetylcholine: listed by MetaLinksDB; metabolite activation; score 921
- Adenosine: listed by MetaLinksDB; metabolite binding; score 921
- Alfentanil: listed by MetaLinksDB; metabolite binding; score 273
- Amitriptyline: listed by MetaLinksDB; metabolite binding; score 286
- Amoxapine: listed by MetaLinksDB; metabolite binding; score 214
- Amphetamine: listed by MetaLinksDB; metabolite binding; score 275
- Anandamide: listed by MetaLinksDB; metabolite binding; score 211
- C3 (Complement C3): listed by NicheNet v1; predicted
- C5 (Complement C5): listed by NicheNet v1; predicted
- CCL19 (C-C motif chemokine 19): listed by NicheNet v1; predicted
- CCL20 (C-C motif chemokine 20): listed by NicheNet v1; predicted
- CCL21 (C-C motif chemokine 21): listed by NicheNet v1; predicted
- CCL25 (C-C motif chemokine 25): listed by NicheNet v1; predicted
- CCL27 (C-C motif chemokine 27): listed by NicheNet v1; predicted
- CCL28 (C-C motif chemokine 28): listed by NicheNet v1; predicted
- CCL5 (C-C motif chemokine 5): listed by NicheNet v1; predicted
- CORT (Cortistatin): listed by NicheNet v1; predicted
- CXCL10 (C-X-C motif chemokine 10): listed by NicheNet v1; predicted
- CXCL11 (C-X-C motif chemokine 11): listed by NicheNet v1; predicted
- CXCL12 (Stromal cell-derived factor 1): listed by NicheNet v1; predicted
- CXCL13 (C-X-C motif chemokine 13): listed by NicheNet v1; predicted
- CXCL16 (C-X-C motif chemokine 16): listed by NicheNet v1; predicted
- CXCL2 (C-X-C motif chemokine 2): listed by NicheNet v1; predicted
- CXCL3 (C-X-C motif chemokine 3): listed by NicheNet v1; predicted
- CXCL5 (C-X-C motif chemokine 5): listed by NicheNet v1; predicted
- CXCL6 (C-X-C motif chemokine 6): listed by NicheNet v1; predicted
- CXCL9 (C-X-C motif chemokine 9): listed by NicheNet v1; predicted
- Carvedilol: listed by MetaLinksDB; metabolite binding; score 274
- Chlorpromazine: listed by MetaLinksDB; metabolite binding; score 267
- Ciprofloxacin: listed by MetaLinksDB; metabolite binding; score 282
- Clenbuterol: listed by MetaLinksDB; metabolite binding; score 276
- Cyclohexylamine: listed by MetaLinksDB; metabolite binding; score 307
- D-Mannose: listed by MetaLinksDB; metabolite binding; score 322
- Desipramine: listed by MetaLinksDB; metabolite binding; score 280
- Dopamine: listed by MetaLinksDB; metabolite binding; score 938
- GAL (Galanin peptides): listed by NicheNet v1; predicted
- Glycine: listed by MetaLinksDB; metabolite binding; score 283
- HEBP1 (Heme-binding protein 1): listed by NicheNet v1; predicted
- Histamine: listed by MetaLinksDB; metabolite binding; score 935; metabolite activation
- INSL5 (Insulin-like peptide INSL5): listed by NicheNet v1; predicted
- KNG1 (Kininogen-1): listed by NicheNet v1; predicted
- MG(0:0/20:4(5Z,8Z,11Z,14Z)/0:0): listed by MetaLinksDB; metabolite binding; score 910
- NMS (Neuromedin-S): listed by NicheNet v1; predicted
- NMU (Neuromedin-U): listed by NicheNet v1; predicted
- NPB (Neuropeptide B): listed by NicheNet v1; predicted
- NPW (Neuropeptide W): listed by NicheNet v1; predicted
- NPY (Pro-neuropeptide Y): listed by NicheNet v1; predicted
- Norepinephrine: listed by MetaLinksDB; metabolite binding; score 929
- Nortriptyline: listed by MetaLinksDB; metabolite binding; score 286
- Oxymetazoline: listed by MetaLinksDB; metabolite binding; score 270
- PA(16:0/16:0): listed by MetaLinksDB; metabolite binding; score 322
- PE(16:0/16:0): listed by MetaLinksDB; metabolite binding; score 322
- PF4 (Platelet factor 4): listed by NicheNet v1; predicted
- PMCH (Pro-MCH): listed by NicheNet v1; predicted
- PPBP (Platelet basic protein): listed by NicheNet v1; predicted
- PPY (Pancreatic polypeptide prohormone): listed by NicheNet v1; predicted
- PYY (Peptide YY): listed by NicheNet v1; predicted
- Palmitic acid: listed by MetaLinksDB; metabolite binding; score 467; metabolite activation
- Polyoxyethylene 40 monostearate: listed by MetaLinksDB; metabolite binding; score 287
- Prazosin: listed by MetaLinksDB; metabolite binding; score 366
- Prostaglandin E1: listed by MetaLinksDB; metabolite binding; score 349
- Prostaglandin E2: listed by MetaLinksDB; metabolite binding; score 936
- RLN3 (Relaxin-3): listed by NicheNet v1; predicted
- Retinal: listed by MetaLinksDB; metabolite binding; score 322
- SAA1 (Serum amyloid A-1 protein): listed by NicheNet v1; predicted
- SST (Somatostatin): listed by NicheNet v1; predicted
- Serotonin: listed by MetaLinksDB; metabolite binding; score 928
- Tamsulosin: listed by MetaLinksDB; metabolite binding; score 325
- Thioproperazine: listed by MetaLinksDB; metabolite binding; score 275
- Thymidine: listed by MetaLinksDB; metabolite binding; score 205
- Trazodone: listed by MetaLinksDB; metabolite binding; score 209
- Trehalose: listed by MetaLinksDB; metabolite binding; score 322
- Valsartan: listed by MetaLinksDB; metabolite binding; score 417; metabolite activation
- beta-Ionone: listed by MetaLinksDB; metabolite binding; score 322